MNXR155491: Diacylglycerol acylhydrolase (20:5(5Z,8Z,11Z,14Z,17Z)/20:5(5Z,8Z,11Z,14Z,17Z))

Reaction: 1,2-Diacyl-sn-glycerol(20:5(5Z,8Z,11Z,14Z,17Z)/20:5(5Z,8Z,11Z,14Z,17Z)) (MNXM1091561) + H2O (WATER) = 1-acylglycerol (20:5(5Z,8Z,11Z,14Z,17Z)) (MNXM1093336) + (5Z,8Z,11Z,14Z,17Z)-eicosapentaenoate (MNXM727959)
Not balanced or not checked.

The same reaction in each source database:
- BiGG DAGAH_EPA_EPA_c (Diacylglycerol acylhydrolase (20:5(5Z,8Z,11Z,14Z,17Z)/20:5(5Z,8Z,11Z,14Z,17Z))): H+ + Timnodonic acid C20:5, n-3 + 1-acylglycerol (20:5(5Z,8Z,11Z,14Z,17Z)) = H2O H2O + 1,2-Diacyl-sn-glycerol(20:5(5Z,8Z,11Z,14Z,17Z)/20:5(5Z,8Z,11Z,14Z,17Z))
